Organism: Mus musculus

Ligands in cell-cell communication lists:
[this receptor] (Gap junction alpha-6 protein): listed by CellChatDB v2, NeuronChatDB; GAP signalling; cell-cell contact; Gap-junction-protein; PMID 32532966, 15094344
Calcium: listed by MEBOCOST; metabolite channel
Gja1 (Gap junction alpha-1 protein): listed by CellChatDB v2; GAP signalling; cell-cell contact; PMID 32532966, 15094344
Gja3 (Gap junction alpha-3 protein): listed by CellChatDB v2; GAP signalling; cell-cell contact; PMID 32532966, 15094344
Gjc1 (Gap junction gamma-1 protein): listed by CellChatDB v2; GAP signalling; cell-cell contact; PMID 32532966, 15094344

Receptor: Gja6
Protein name: Gap junction alpha-6 protein